MNXR176118: RXN-11657.c

Reaction: dimeric urushiol peroxide = O2 + 2 3-[(8Z,11E,13Z)-pentadeca-8,11,13-trien-1-yl] )catechol
Not balanced or not checked.
Compounds:
- dimeric urushiol peroxide (MNXM17301; metacycM:CPD-9598), C42H58O5, charge 0, SMILES C/C=C\C=C\C=C\C(CCCCCCCC1=CC=CC(O)=C1O)OC(/C=C/C=C/C=C\C)CCCCCCCC1=C(O)C(O)=CC=C1
- O2 (MNXM735438; chebi:15379), O2, charge 0, SMILES O=O
- 3-[(8Z,11E,13Z)-pentadeca-8,11,13-trien-1-yl] )catechol (MNXM8881; metacycM:CPD-12620), C21H30O2, charge 0, SMILES C/C=C\C=C\C/C=C\CCCCCCCC1=CC=CC(O)=C1O

The same reaction in each source database:
- ModelSEED rxn22025 (RXN-11657.c): O2 + 2 3-(8'Z,11' E,13' Z-pentadecatrienyl )catechol = 2 H+ + dimeric urushiol peroxide
